CDK5RAP3: pathway-derived functional interactions
Reactome functional interaction network. Organism: Homo sapiens.

CDK5RAP3 is acted on by [expression control] CTCF.